cis-1,2-Dihydroxy-1,2-dihydro-8-carboxynaphthalene (cpd09795) in ModelSEED biochemistry

formula C11H9O4, charge -1, mass 205.0; SMILES O=C([O-])c1cccc2c1[C@@H](O)[C@@H](O)C=C2; InChIKey ZSELXDLKMICUKK-WPRPVWTQSA-M

KEGG C14092

Formed in:
- NADH + O2 + H+ + 1-Naphthoic acid => NAD + cis-1,2-Dihydroxy-1,2-dihydro-8-carboxynaphthalene (rxn04728, EC 1.14.12.-)
Consumed in:
- cis-1,2-Dihydroxy-1,2-dihydro-8-carboxynaphthalene => 2 H+ + 1,2-Dihydroxy-8-carboxynaphthalene (rxn04729, EC 1.1.-.-)